MNXR179641: TRANS-CINNAMATE-4-MONOOXYGENASE-RXN

Reaction: (E)-4-coumarate + NADP(+) = (E)-cinnamate + O2 + NADPH
Not balanced or not checked.
Compounds:
- (E)-4-coumarate (MNXM1370019; chebi:12876), C9H7O3, charge -1, SMILES O=C([O-])/C=C/C1=CC=C(O)C=C1
- NADP(+) (MNXM5; chebi:58349), C21H25N7O17P3, charge -3, SMILES NC(=O)C1=CC=C[N+]([C@@H]2O[C@H](COP(=O)([O-])OP(=O)([O-])OC[C@H]3O[C@@H](N4C=NC5=C4N=CN=C5N)[C@H](OP(=O)([O-])[O-])[C@@H]3O)[C@@H](O)[C@H]2O)=C1
- (E)-cinnamate (MNXM1371727; chebi:15669), C9H7O2, charge -1, SMILES O=C([O-])/C=C/C1=CC=CC=C1
- O2 (MNXM735438; chebi:15379), O2, charge 0, SMILES O=O
- NADPH (MNXM738702; chebi:57783), C21H26N7O17P3, charge -4, SMILES NC(=O)C1=CN([C@@H]2O[C@H](COP(=O)([O-])OP(=O)([O-])OC[C@H]3O[C@@H](N4C=NC5=C4N=CN=C5N)[C@H](OP(=O)([O-])[O-])[C@@H]3O)[C@@H](O)[C@H]2O)C=CC1

The same reaction in each source database:
- ModelSEED rxn31093 (TRANS-CINNAMATE-4-MONOOXYGENASE-RXN; reac_1357): NADPH + O2 + (E)-Cinnamate = NADP + 4-Coumarate
